Pathway figure: Expression and induction mechanisms of immunoproteasome
Paper: The role of immunoproteasome in diabetes and diabetes-related complications. Mengwen Wang, et al. Genes Dis. 2026 May;13(3). PMC12886540, F2
Possible Homo sapiens genes, matched automatically to the figure's text: TNF, IFNG, IFNGR2, IFNGR1, JAK2, JAK1, STAT1, EGF, EGFR, STAT3

Caption: The expression and induction mechanisms of immunoproteasome. IFN-γ, TNF-α, AGEs, EGF, NO, and H2O2 can directly or assist in inducing the expression of immunoproteasome subunits, thereby increasing the assembly of immunoproteasome. IFN-γ, AGEs, and EGF bind to their respective membrane receptors and then activate the JAK/STAT pathway. The activated STAT binds to the promoter region of the immunoproteasome subunit gene, enhancing its transcription. TNF-α can further enhance this process. NO phosphorylates CREB via the cAMP/PKA and cGMP/PKG pathways. Phosphorylated CREB stimulates the transcription of β1i and β5i. Low flux of H2O2 enhances this process, while high flux has the opposite effect. AGEs, advanced glycation end-products; NO, nitric oxide; EGF, epidermal growth factor; IFN, interferon; TNF, tumor necrosis factor; RAGE, receptor of advanced glycation end-products; IFNGR, interferon gamma receptor; cAMP, cyclic adenosine monophosphate; cGMP, cyclic guanosine monophosphate; PKA, protein kinase A; PKG, protein kinase G; JAK, Janus kinase; STAT, signal transducer and activator of transcription
